CYTH3: innate immunity interactions
Curated in InnateDB. Organism: Homo sapiens.

CYTH3 interacts with ABCB11 (physical association; ABCB11 dna). chromatin immunoprecipitation assay, epithelial cell, hepatoma cell line, PMID 25675114